DYRK1A (dual specificity tyrosine phosphorylation regulated kinase 1A)
Oryctolagus cuniculus, PhosphoSitePlus kinase-substrate dataset

Notation: residue and position, then seven residues on each side, with modifiable residues in lower case

Substrates (1):
- GYS1 (glycogen synthase 1): S641 YRYPRPAsVPPsPSL in Glycogen_syn (in vitro, human kinase)
